Ortholog: RNA polymerase sigma-I factor
KEGG ortholog K03093
Symbol: sigI

Functional classification
KEGG Orthology (KO) > Brite Hierarchies > Protein families: genetic information processing > Transcription machinery
Transcription machinery > Prokaryotic type > Bacterial type > RNA polymerase > Sigma factors

Genes in model organisms
Arabidopsis thaliana (thale cress): SIGC, SIGE
Bacillus subtilis subsp. subtilis 168: sigI
Oryza sativa japonica (Japanese rice): 4339759, 4339778

Cross-references
COG: COG1191
GO: 0016987

References
Tseng CL and Shaw GC. Genetic evidence for the actin homolog gene mreBH and the bacitracin resistance gene bcrC as targets of the alternative sigma factor SigI of Bacillus subtilis. J Bacteriol 190:1561-7 (2008) doi:10.1128/JB.01497-07
